An enzyme

Name of this enzyme: Transferred to 1.21.99.1
EC 1.3.99.9
Class: Oxidoreductases > Acting on the CH-CH group of donors > With unknown physiological acceptors

[Comment]
  Transferred entry: beta-cyclopiazonate dehydrogenase. Now EC 1.21.99.1, beta-cyclopiazonate dehydrogenase

[History]
  EC 1.3.99.9 created 1976, deleted 2002
